Curated chemical-gene interactions, Comparative Toxicogenomics Database
Organism: Homo sapiens

The compound results in increased expression of mRNA:
- CASP3, CASP9 (PMID 21333729)

The compound results in increased activity of protein:
- CAT, GSR (PMID 21333729)

The compound results in decreased expression of mRNA:
- BAX (PMID 21333729)

The compound results in decreased expression of protein:
- BCL2 (PMID 21333729)

Interactions in context:
- the compound inhibits the reaction [Atrazine results in decreased expression of BAX protein] (PMID 21333729)
- the compound promotes the reaction [Atrazine results in decreased expression of BAX mRNA] (PMID 21333729)
- the compound inhibits the reaction [Atrazine results in decreased expression of BCL2 mRNA] (PMID 21333729)
- the compound inhibits the reaction [Atrazine results in decreased expression of BCL2 protein] (PMID 21333729)
- the compound inhibits the reaction [Atrazine results in increased expression of CASP3 mRNA] (PMID 21333729)
- the compound inhibits the reaction [Atrazine results in increased expression of CASP9 mRNA] (PMID 21333729)
- the compound inhibits the reaction [Atrazine results in increased activity of CAT protein] (PMID 21333729)
- the compound inhibits the reaction [the compound results in increased activity of GSR protein] (PMID 21333729)
- the compound inhibits the reaction [Atrazine results in decreased expression of TP53 mRNA] (PMID 21333729)
- the compound inhibits the reaction [Atrazine results in decreased expression of TP53 protein] (PMID 21333729)

Compound: kolaviron (MeSH C045492)
